# TreR regulon

Organism: Clostridium difficile 630
Source: RegPrecise 3
Regulator type: Transcription factor
Regulation mode: repressor
Size: 2 genes in 2 operons
Method: comparative genomics reconstruction; positions are relative to the first gene's start codon

Regulated operons:
Operon treR
  Sites: TATTTGTTTAAACAAATT at -296 (score 4.5); TACATGTCTAAACACATT at -83 (score 4.3); AATTTGTTCATATCAGTT at -59 (score 4.5)
  treR (CD3090): Trehalose transcriptional repressor, GntR family
Operon treA
  Sites: TATATGTTTATACAAATA at -116 (score 4.2); AATTTGTTTGAACATATT at -52 (score 4.5)
  treA (CD3091): Trehalose-6-phosphate hydrolase (EC 3.2.1.93)

Biological process: Trehalose utilization
Effector: Trehalose-6-phosphate
Regulator family: GntR/Others
Regulator locus tag: CD3090
Regulog: TreR - Clostridia-2
